Organism: Homo sapiens
Source: PhosphoSitePlus regulatory sites

Modified sites with a known effect (16):
- S6 phosphorylation: __MAGDLsAGFFMEE | function: molecular association, regulation; enzymatic activity, inhibited; protein conformation; phosphorylation | process: apoptosis, inhibited | protein binding: PKR (induced) | other binding: RNA (induced) | note: inhibits phosphorylation at other sites and of elF2 | PMID 33911136
- S83 phosphorylation: NKEKKAVsPLLLTTT | function: enzymatic activity, induced | process: carcinogenesis, induced; cell motility, induced; cell growth, induced; apoptosis, inhibited | PMID 11152499; 34799660
- T88 phosphorylation: AVSPLLLtTTNSSEG | function: enzymatic activity, induced | PMID 11152499
- T89 phosphorylation: VSPLLLTtTNSSEGL | function: enzymatic activity, induced | PMID 11152499
- T90 phosphorylation: SPLLLTTtNSSEGLS | function: enzymatic activity, induced | PMID 11152499
- S97 phosphorylation: TNSSEGLsMGNYIGL | function: molecular association, regulation; enzymatic activity, inhibited; protein conformation; phosphorylation | process: apoptosis, inhibited | protein binding: PKR (induced) | other binding: RNA (induced) | note: inhibits phosphorylation at other sites and of elF2 | PMID 33911136
- Y101 phosphorylation: EGLSMGNyIGLINRI | domain dsrm | function: enzymatic activity, induced | process: translation, altered; cell growth, altered | PMID 16373505
- Y162 phosphorylation: QLAAKLAyLQILSEE | domain dsrm | function: enzymatic activity, induced | process: translation, altered; cell growth, altered | PMID 16373505
- S242 phosphorylation: NQRKAKRsLAPRFDL | function: enzymatic activity, induced | PMID 11152499
- T255 phosphorylation: DLPDMKEtKYTVDKR | function: enzymatic activity, induced | PMID 11152499
- T258 phosphorylation: DMKETKYtVDKRFGM | function: enzymatic activity, induced | PMID 11152499; 9528799
- Y293 phosphorylation: HRIDGKTyVIKRVKY | domain Pkinase | function: enzymatic activity, induced | process: translation, altered; cell growth, altered | PMID 16373505
- T446 phosphorylation: LKNDGKRtRSKGTLR | domain Pkinase | function: molecular association, regulation; protein conformation; phosphorylation; enzymatic activity, induced | process: cell cycle regulation; apoptosis, induced; translation, induced; translation, inhibited; cell growth, altered | protein binding: p53 (induced) | other binding: DNA (induced) | PMID 11432733; 15880455; 16179258; 32690681; 32813746; 33110236; 35354045; 35947956; 9528799
- T451 phosphorylation: KRTRSKGtLRYMSPE | domain Pkinase | function: molecular association, regulation; intracellular localization; phosphorylation; enzymatic activity, induced | process: apoptosis, induced; transcription, induced; translation, induced | protein binding: SPHK1 (disrupted) | PMID 11337501; 32690681; 32801355; 34380029; 35354045; 35947956; 9528799
- S456 phosphorylation: KGTLRYMsPEQISSQ | domain Pkinase | process: carcinogenesis, induced; cell motility, induced; cell growth, induced; apoptosis, inhibited | PMID 34799660
- S542 phosphorylation: TLTVWKKsPEKNERH | function: phosphorylation | process: carcinogenesis, induced; carcinogenesis, inhibited; cell motility, induced; cell growth, induced; apoptosis, induced; apoptosis, inhibited | PMID 32812257; 34799660

Protein: EIF2AK2 (eukaryotic translation initiation factor 2 alpha kinase 2)
Protein type: EC 2.7.10.2; EC 2.7.11.1; KINASE; Kinase, protein; Protein kinase, Other; Protein kinase, Ser/Thr (non-receptor); Protein kinase, tyrosine (non-receptor); Translation
UniProt: P19525
